A biochemical reaction

Equation:
Cinnamoyl-CoA + 3 Malonyl-CoA <=> Pinocembrin chalcone + 4 CoA + 3 CO2

Compounds:
- CoA (C00010, C21H36N7O16P3S)
- CO2 (C00011, CO2)
- Malonyl-CoA (C00083, C24H38N7O19P3S)
- Cinnamoyl-CoA (C00540, C30H42N7O17P3S)
- Pinocembrin chalcone (C16404, C15H12O4)

Substrate-product pairs:
- CoA / Malonyl-CoA (RC00004)
- CoA / Cinnamoyl-CoA (RC00004)
- Cinnamoyl-CoA / Pinocembrin chalcone (RC02726)

Pathways:
- Flavonoid biosynthesis (map00941)

Name of this reaction: malonyl-CoA:cinnamoyl-CoA malonyltransferase (cyclizing)
KEGG reaction R07987

Enzymes:
- chalcone synthase (EC 2.3.1.74)

Orthologs:
- chalcone synthase (CHS, K00660): Arabidopsis TT4
